MNXR155134: Transport of 5-S-Cysteinyldopa

Reaction: 5-S-Cysteinyldopa (MNXM744478) [side 1] = 5-S-Cysteinyldopa (MNXM744478) [side 2]
Mass and charge balanced. Transport between compartments.
Compounds:
- 5-S-Cysteinyldopa (MNXM744478; biggM:CE1261), C12H16N2O6S, charge 0, SMILES [NH3+][C@H](CC1=CC(SC[C@H]([NH3+])C(=O)[O-])=C(O)C(O)=C1)C(=O)[O-]

The same reaction in each source database:
- BiGG CE1261t (Transport of 5-S-Cysteinyldopa): 5-S-Cysteinyldopa [extracellular] = 5-S-Cysteinyldopa [cytosol]
- BiGG DM_CE1261_c (DM CE1261): 5-S-Cysteinyldopa [model boundary] = 5-S-Cysteinyldopa [cytosol]
- BiGG EX_CE1261_e (Exchange of 5-S-Cysteinyldopa): 5-S-Cysteinyldopa [model boundary] = 5-S-Cysteinyldopa [extracellular]
- VMH CE1261t: 5-S-cysteinyldopa [cytosol] => 5-S-cysteinyldopa [extracellular]
